Bivalirudin. (SMP0000277, PW000299)

Organism: Homo sapiens
Category: Metabolite Pathway / Drug Action

Description:
Bivalirudin, trade name angiomax, is a direct thrombin inhibitor. It is often prescribed to patients who cannot take unfractionated or low molecular weight heparin. Bivalirudin does not need cofactor antithrobin to act. It binds circulating and clot-bound thrombin at the catalytic site and the anion binding exosite. The inhibition of fibrin prevents the cleavage of fibrinogen into fibrin which activates Factor XIII and Factor XIIIa. This destabilizes the thrombus and inhibits the promotion of thrombin production and platelet activation. As a result, bivalirudin prevents or reduces clot formation.

Reactions and transport:
1. Coagulation factor V (F5) => Coagulation factor V (F5) (the change is not specified); catalyst: Prothrombin (F2); EC 3.4.21.5; in Extracellular Space
2. Coagulation factor VIII (F8) => Coagulation factor VIII (F8) (the change is not specified); catalyst: Prothrombin (F2); EC 3.4.21.5; in Extracellular Space
3. Coagulation factor X (F10) => Coagulation factor X (F10) (the change is not specified); catalyst: Tenase complex (F8, F9), Tissue factor:Coagulation factor VIIa (F7, F3); EC 3.4.21.22; in Extracellular Space
4. Prothrombin (F2) => Prothrombin (F2) (the change is not specified); in Extracellular Space
5. Coagulation factor XI (F11) => Coagulation factor XI (F11) (the change is not specified); catalyst: Coagulation factor XII (F12); EC 3.4.21.38
6. Coagulation factor IX (F9) => Coagulation factor IX (F9) (the change is not specified); catalyst: Coagulation factor XI (F11); EC 3.4.21.27; in Extracellular Space
7. Plasminogen (PLG) => Plasminogen (PLG) (the change is not specified); catalyst: Tissue-type plasminogen activator (PLAT); EC 3.4.21.68; in Extracellular Space
8. Fibrinogen (FGA, FGB, FGG) => Fibrin (loose) (FGA, FGB, FGG); catalyst: Prothrombin (F2); EC 3.4.21.5; in Extracellular Space
9. Fibrin (loose) (FGA, FGB, FGG) => Fibrin (mesh) (FGA, FGB, FGG); catalyst: Coagulation factor XIIIa (F13B, F13A1); EC 2.3.2.13; in Extracellular Space
10. Fibrin (mesh) (FGA, FGB, FGG) => Fibrin degradation products (FGA, FGB, FGG); catalyst: Plasminogen (PLG); EC 3.4.21.7; in Extracellular Space
11. Precursors of Prothrombin and coagulation factors VII, IX, ad X (F2) => Prothrombin and coagulation factors VII, IX and X (F2); catalyst: Vitamin K-dependent gamma-carboxylase (GGCX); EC 4.1.1.90; in Extracellular Space
12. Transport: Prothrombin and coagulation factors VII, IX and X (F2) => Prothrombin and coagulation factors VII, IX and X (F2)
13. Vitamin K1 2,3-epoxide => Reduced Vitamin K (phylloquinone); catalyst: Vitamin K epoxide reductase complex subunit 1 (VKORC1); EC 1.1.4.1
14. Reduced Vitamin K (phylloquinone) => Vitamin K1 2,3-epoxide; catalyst: Vitamin K-dependent gamma-carboxylase (GGCX); EC 4.1.1.90

Regulation:
Activation (+): Collagen alpha-1(I) chain (COL1A1) [Extracellular Space]; Coagulation factor XII (F12) [Extracellular Space]; XII activated to XIIa by Collagen
Activation (+): Coagulation factor XII (F12) [Extracellular Space]; XII activated to XIIa by Plasma kallikrein; Plasma kallikrein (KLKB1) [Extracellular Space]
Activation (+): Coagulation factor XII (F12) [Extracellular Space]; Plasma prekallikrein activated to Plasma kallikrein by XIIa; Plasma kallikrein (KLKB1) [Extracellular Space]; Plasma kallikrein (KLKB1)
Inhibition (-): Bivalirudin inhibition of Prothrombin; Bivalirudin [Extracellular Space]; Prothrombin (F2) [Extracellular Space]
Activation (+): Coagulation factor XIII B chain (F13B); Coagulation factor XIIIa (F13B, F13A1); Coagulation factor XIII A chain (F13A1); Coagulation factor XIII A and B activate to Coagulation factor XIIIa
Activation (+): Tissue factor:Coagulation factor VIIa (F7, F3); Coagulation factor VII (F7); Tissue factor (F3); Activate Coagulatin factor VII to VIIa by binding to Tissue Factor

Linked pathways:
Bivalirudin inhibition of Prothrombin; XII activated to XIIa by Collagen; XII activated to XIIa by Plasma kallikrein; Plasma prekallikrein activated to Plasma kallikrein by XIIa; Activate Coagulatin factor VII to VIIa by binding to Tissue Factor; Coagulation factor XIII A and B activate to Coagulation factor XIIIa

Proteins:
Coagulation factor V (F5, P12259); Fibrinogen gamma chain (FGG, P02679); Coagulation factor VIII (F8, P00451); Coagulation factor IX (F9, P00740); Tissue factor (F3, P13726); Collagen alpha-1(I) chain (COL1A1, P02452); Bivalirudin; Plasminogen (PLG, P00747); Coagulation factor X (F10, P00742); Vitamin K epoxide reductase complex subunit 1 (VKORC1, Q9BQB6); Coagulation factor VII (F7, P08709); Coagulation factor XII (F12, P00748); Coagulation factor XIII A chain (F13A1, P00488); Precursors of Prothrombin and coagulation factors VII, IX, ad X (F2, P00734); Prothrombin and coagulation factors VII, IX and X (F2, P00734); Coagulation factor XI (F11, P03951); Prothrombin (F2, P00734); Plasma kallikrein (KLKB1, P03952); Tissue-type plasminogen activator (PLAT, P00750); Coagulation factor XIII B chain (F13B, P05160); Fibrinogen alpha chain (FGA, P02671); Fibrinogen beta chain (FGB, P02675); Vitamin K-dependent gamma-carboxylase (GGCX, P38435)

Metabolites:
Reduced Vitamin K (phylloquinone); Vitamin K1 2,3-epoxide

References:
PMID 18520712, PMID 12173205, PMID 28102475, PMID 28052306, PMID 2888762, PMID 15372022, PMID 3754331, PMID 9443882, PMID 2843432, PMID 2339700, PMID 3521732, PMID 11031105, PMID 14702039, PMID 6959130